MNXR206656: reaction in the MetaNetX namespace

Reaction: propanoyl-CoA + 4-methyl-pentanoyl-CoA = 3-oxo-(2S)-methylisocapryloyl-CoA + CoA
Mass and charge balanced.

The same reaction in each source database:
- VMH RE3190M: Coenzyme A + 3-oxo-(2S)-methylisocapryloyl-CoA => Propanoyl-CoA + 4-methyl-pentanoyl-CoA
